clpS
Escherichia coli K-12 MG1655, RegulonDB 14.5

Location: 922913-923233, forward strand
Promoter sequences: the transcription start is the capital letter

Genes in order:
1. clpS (b0881): specificity factor for ClpA-ClpP chaperone-protease complex

Transcription units:
- clpS, from promoter clpSp, start -162 from clpS, sequence gagaattagggcgagccgtcaagcatttgacaggggacaaggggcaggtatgaatcaaaaAtttgaagcagttaacgctat; repressed by PhoP-phosphorylated. Weak evidence.
